L-asparagine biosynthesis in Lotus japonicus (Lotus corniculatus var. japonicus)

Class: Amino-acid biosynthesis

Sub-pathway: L-asparagine from L-aspartate (L-Gln route)
Step 1 of 1: Asparagine synthetase [glutamine-hydrolyzing] 1, gene AS1, UniProt P49092, EC 6.3.5.4
  L-aspartate + L-glutamine + ATP + H2O = L-asparagine + L-glutamate + AMP + diphosphate + H(+) [RHEA:12228]
Step 1 of 1: Asparagine synthetase [glutamine-hydrolyzing] 2, gene AS2, UniProt P49093, EC 6.3.5.4
  L-aspartate + L-glutamine + ATP + H2O = L-asparagine + L-glutamate + AMP + diphosphate + H(+) [RHEA:12228]
